Reaction: succinate semialdehyde + hydrogen cyanide + NH4(+) = gamma-amino-gamma-cyanobutanoic acid + H2O
Mass and charge balanced.

The same reaction in each source database:
- KEGG: Succinate semialdehyde + Hydrogen cyanide + Ammonia <=> gamma-Amino-gamma-cyanobutanoate + H2O
- ModelSEED: NH3 + HCN + 4-Oxobutanoate = H2O + 4-Amino-4-cyanobutanoic acid

Names: R01650; rxn659_c

Source identifiers: KEGG R01650, ModelSEED rxn01206, ModelSEED rxn32792
MetaNetX MNXR107107
